IL5: innate immunity interactions
Curated in InnateDB. Organism: Homo sapiens.

- Complex of 3 interactors (physical association; IL5 dna). electrophoretic mobility supershift assay, T cell, acute lymphoblastic leukemia cell, PMID 12354764
- Complex of 3 interactors (physical association; IL5 dna). protein cross-linking with a bifunctional reagent, kidney cell line, PMID 1495999
- Disulfide bond between IL5 and IL5 (disulfide bond; IL5 dna, IL5 dna). reverse phase chromatography, PMID 2361960; x-ray crystallography, PMID 8483502
- ETS1 interacts with IL5 (physical association; IL5 dna). electrophoretic mobility shift assay, PMID 10212281
- IL5 interacts with GATA3 (physical association; IL5 dna). unspecified method, PMID 11579103; unspecified method, PMID 9234684; chromatin immunoprecipitation assay, T-helper 2 cell, peripheral blood mononuclear cell, PMID 21849680
- IL5 interacts with STAT3 (physical association; IL5 dna). chromatin immunoprecipitation assay, B cell, peripheral blood, PMID 21398617
- IL5 interacts with STAT5A (physical association; IL5 dna). chromatin immunoprecipitation assays, T cell, PMID 15735688
- IL5 physically interacts with NR3C1 (physical interaction; IL5 dna). affinity chromatography technology, PMID 18028994
- IL5RA interacts with IL5 (physical association; IL5 dna). cosedimentation in solution, PMID 7721873; isothermal titration calorimetry, PMID 7721873
- IL5RA interacts with IL5 (physical association; IL5 dna). cross-linking study, PMID 1495999; protein cross-linking with a bifunctional reagent, PMID 1732409; pull down, PMID 7721873; pull down, PMID 1732409; pull down, PMID 7957082; surface plasmon resonance, PMID 22153509; electrophoretic mobility shift assay, PMID 1495999
- NFATC1 interacts with IL5 (physical association; IL5 dna). chromatin immunoprecipitation assay, B cell, peripheral blood, PMID 21398617
- NFATC1 interacts with IL5 (physical association; IL5 dna). electrophoretic mobility supershift assay, T cell, acute lymphoblastic leukemia cell, PMID 10582349
- POU2F1 interacts with IL5 (physical association; IL5 dna). unspecified method, PMID 10491186; electrophoretic mobility supershift assay, T cell, acute lymphoblastic leukemia cell, PMID 12354764
- POU2F2 interacts with IL5 (physical association; IL5 dna). unspecified method, PMID 10491186; electrophoretic mobility supershift assay, T cell, acute lymphoblastic leukemia cell, PMID 12354764